Organism: Mus musculus

Receptors in cell-cell communication lists:
Nr3c2 (Mineralocorticoid receptor): listed by CellChatDB v2; Desoxycorticosterone signalling; non-protein signaling

Ligand: DOC (made or released through Cyp21a1+Fdxr)